pentabromopseudilin
Homo sapiens, Comparative Toxicogenomics Database, MeSH C094409

Effects on cell and tissue processes:
- [Nocodazole co-treated with pentabromopseudilin] inhibits the reaction [sodium arsenite results in increased stress granule assembly], in Bone and Bones, Cell Line, Tumor (PMID 39387926)
- pentabromopseudilin inhibits the reaction [sodium arsenite results in increased stress granule assembly], in Bone and Bones, Cell Line, Tumor (PMID 39387926)
